Source: MetaCyc pathway diagram

Processes:
1. H+ + an Fe(II)-siderophore => a siderophore + Fe2+
2. 2 an Fe(III)-siderophore + NADH => NAD+ + H+ + 2 an Fe(II)-siderophore
   catalysed by: ferric chelate reductase; NADH:Fe(III)EDTA oxidoreductase
3. 2 Fe2+ [extracellular region] => 2 Fe2+
   catalysed by: iron regulated transporter

Pathway name: iron reduction and absorption

Identifier: PWY-5934
